Pathway figure: Schematic diagram and heat maps of differentially expressed genes (DEGs) involved in carotenoid metabolic pathways during different developmental stages in ‘X15’ and ‘JTY’
Paper: 15-cis-Phytoene Desaturase and 15-cis-Phytoene Synthase Can Catalyze the Synthesis of β-Carotene and Influence the Color of Apricot Pulp. Ningning Gou, et al. Foods. 2024 Jan;13(2). PMC10815377, F3

Caption: Schematic diagram and heat maps of differentially expressed genes (DEGs) involved in carotenoid metabolic pathways during different developmental stages in ‘X15’ and ‘JTY’. DEGs linked to enzymes and their log2FC values are presented in the heat maps. Redder and bluer colors represent higher and lower log2FC values, respectively. PSY, 15-cis-phytoene synthase; PDS, 15-cis-phytoene desaturase; ZISO, zeta-carotene isomerase; ZDS, zeta-carotene desaturase; CRTISO, prolycopene isomerase; LCYB, lycopene beta-cyclase; CrtZ, beta-carotene 3-hydroxylase; ZEP, zeaxanthin epoxidase; VDE, violaxanthin de-epoxidase; NSY, neoxanthin synthase; NCED, 9-cis-epoxycarotenoid dioxygenase; LCYE, lycopene epsilon-cyclase; LUT5, beta-ring hydroxylase; LUT1, carotenoid epsilon hydroxylase
